Relations of Homo sapiens DUS2 in Comparative Toxicogenomics Database, through Pathway Commons
Gene-to-gene relations here were derived automatically, often by joining two papers through a shared chemical. They need not mean that one gene acts on the other.

DUS2 is affected by (-)-epigallocatechin 3-gallate [PMID 22079256]; Arsenic Trioxide [PMID 30093655]; CGP 52608 [PMID 28238834]; Lactic Acid [PMID 30851411]; acrolein [PMID 32699268]; acrylamide [PMID 32763439]; aflatoxin B1 [PMID 28458013]; all-trans-retinoic acid [PMID 30093655]; alpha-pinene [PMID 32699268]; atrazine [PMID 22378314]; benzo[a]pyrene [PMID 27901495]; bisphenol A [PMID 31601247]; cadmium atom [PMID 35301059]; copper(II) sulfate [PMID 19549813]; doxorubicin [PMID 29803840]; ethyl methanesulfonate [PMID 23649840]; fulvestrant [PMID 31601247]; methyl methanesulfonate [PMID 23649840]; ozone [PMID 32699268]; potassium chromate [PMID 22079256]; sodium arsenite [PMID 34032870]; urethane [PMID 28818685]; volatile organic compound [PMID 32699268].
DUS2 is in a complex with RORA.